PPP2R1A (Homo sapiens): relations recorded in INOH
Pathway Commons derived these pairs by rule from the database's reactions. Any PMIDs belong to those reactions, and may not test the pair. Where INOH names a whole class, such as kinases, every member is listed, tested or not.

PPP2R1A changes the state of ARAF [PMID 8637718, 11325826, 11494123, 11756411, 12932319, 14530258 and 21 more]; BRAF [PMID 8637718, 11325826, 11494123, 11756411, 12932319, 14530258 and 21 more]; RAF1 [PMID 7760835, 8601312, 8637718, 10205168, 11325826, 11494123 and 27 more].
PPP2R1A controls phosphorylation of ARAF [PMID 8637718, 11325826, 11494123, 11756411, 12932319, 14530258 and 20 more]; BRAF [PMID 8637718, 11325826, 11494123, 11756411, 12932319, 14530258 and 20 more]; RAF1 [PMID 7760835, 8601312, 8637718, 10205168, 11325826, 11494123 and 27 more].